Pyridoxal 5'-phosphate salvage in Bos taurus (Bovine)

Class: Cofactor metabolism

Sub-pathway: pyridoxal 5'-phosphate from pyridoxal
Step 1 of 1: Pyridoxal kinase, gene PDXK, UniProt Q0II59, EC 2.7.1.35
  pyridoxal + ATP => pyridoxal 5'-phosphate + ADP + H(+) [RHEA:10224]
  pyridoxamine + ATP => pyridoxamine 5'-phosphate + ADP + H(+) [RHEA:25104]
  pyridoxine + ATP => pyridoxine 5'-phosphate + ADP + H(+) [RHEA:25108]
  Cofactors: Zn(2+), Mg(2+)
  Regulation: Activity is increased in the presence of K(+)or Na(+).
  Location: Cytoplasm, cytosol
  Evidence for the pathway: by similarity

Sub-pathway: pyridoxamine 5'-phosphate from pyridoxamine
Step 1 of 1: Pyridoxal kinase, gene PDXK, UniProt Q0II59, EC 2.7.1.35
  pyridoxal + ATP => pyridoxal 5'-phosphate + ADP + H(+) [RHEA:10224]
  pyridoxamine + ATP => pyridoxamine 5'-phosphate + ADP + H(+) [RHEA:25104]
  pyridoxine + ATP => pyridoxine 5'-phosphate + ADP + H(+) [RHEA:25108]
  Cofactors: Zn(2+), Mg(2+)
  Regulation: Activity is increased in the presence of K(+)or Na(+).
  Location: Cytoplasm, cytosol
  Evidence for the pathway: by similarity

Sub-pathway: pyridoxal 5'-phosphate from pyridoxamine 5'-phosphate
Step 1 of 1: Pyridoxine-5'-phosphate oxidase, gene PNPO, UniProt Q5E9K3, EC 1.4.3.5
  pyridoxamine 5'-phosphate + O2 + H2O => pyridoxal 5'-phosphate + H2O2 + NH4(+) [RHEA:15817]
  pyridoxine 5'-phosphate + O2 => pyridoxal 5'-phosphate + H2O2 [RHEA:15149]
  Cofactors: FMN
  Function: Catalyzes the oxidation of either pyridoxine 5'-phosphate (PNP) or pyridoxamine 5'-phosphate (PMP) into pyridoxal 5'-phosphate (PLP).
  Evidence for the pathway: by similarity

Sub-pathway: pyridoxine 5'-phosphate from pyridoxine
Step 1 of 1: Pyridoxal kinase, gene PDXK, UniProt Q0II59, EC 2.7.1.35
  pyridoxal + ATP => pyridoxal 5'-phosphate + ADP + H(+) [RHEA:10224]
  pyridoxamine + ATP => pyridoxamine 5'-phosphate + ADP + H(+) [RHEA:25104]
  pyridoxine + ATP => pyridoxine 5'-phosphate + ADP + H(+) [RHEA:25108]
  Cofactors: Zn(2+), Mg(2+)
  Regulation: Activity is increased in the presence of K(+)or Na(+).
  Location: Cytoplasm, cytosol
  Function: Catalyzes the phosphorylation of the dietary vitamin B6 vitamers pyridoxal (PL), pyridoxine (PN) and pyridoxamine (PM) to form pyridoxal 5'-phosphate (PLP), pyridoxine 5'-phosphate (PNP) and pyridoxamine 5'-phosphate (PMP), respectively (By similarity). PLP is the active form of vitamin B6, and acts as a cofactor for over 140 different enzymatic reactions (By similarity).
  Evidence for the pathway: by similarity

Sub-pathway: pyridoxal 5'-phosphate from pyridoxine 5'-phosphate
Step 1 of 1: Pyridoxine-5'-phosphate oxidase, gene PNPO, UniProt Q5E9K3, EC 1.4.3.5
  pyridoxamine 5'-phosphate + O2 + H2O => pyridoxal 5'-phosphate + H2O2 + NH4(+) [RHEA:15817]
  pyridoxine 5'-phosphate + O2 => pyridoxal 5'-phosphate + H2O2 [RHEA:15149]
  Cofactors: FMN
  Evidence for the pathway: by similarity
